4,4-dihydroxy-4,4'-diapolycopene (cpd31976) in ModelSEED biochemistry

formula C30H40O2, charge 0, mass 432.645; SMILES CC(C)=C/C=C/C(C)=C/C=C/C(C)=C/C=C/C=C(C)/C=C/C=C(C)/C=C/C=C(\C)C(O)O; InChIKey WIGCZFZPLZFTQL-ZPZIOZIESA-N

MetaCyc CPD-20453

Formed in:
- O2 + Donor-H2 + 4-hydroxy-4,4'-diapolycopene <=> H2O + Acceptor + 4,4-dihydroxy-4,4'-diapolycopene (rxn43967)
Consumed in:
- 4,4-dihydroxy-4,4'-diapolycopene <=> H2O + 4,4'-diapolycopene-4-al (rxn42303)